# Acronycidine
KEGG compound C10631
Also called: Furo(2,3-b)quinoline, 4,5,7,8-tetramethoxy-

## Properties
* Formula: C15H15NO5
* Exact mass: 289.0950
* Mol weight: 289.28

## Classification
* Phytochemical compounds > Alkaloids > Alkaloids derived from tryptophan and anthranilic acid > Quinoline alkaloids

## Cross-references
* CAS: 521-43-7
* PubChem: 12814
* ChEBI: 2436
* KNApSAcK: C00002129
* J-GLOBAL: J585.264A
